Reaction: sphing-4-enine 1-phosphate [side 1] = sphing-4-enine 1-phosphate [side 2]
Mass and charge balanced. Transport between compartments.

The same reaction in each source database:
- BiGG: Sphingosine 1-phosphate [model boundary] = Sphingosine 1-phosphate [nucleus]
- BiGG: Sphingosine 1-phosphate [model boundary] = Sphingosine 1-phosphate [extracellular]
- BiGG: Sphingosine 1-phosphate [extracellular] = Sphingosine 1-phosphate [cytosol]
- BiGG: Sphingosine 1-phosphate [endoplasmic reticulum] = Sphingosine 1-phosphate [cytosol]
- Rhea: sphing-4-enine 1-phosphate(in) = sphing-4-enine 1-phosphate(out)
- VMH: sphingosine 1-phosphate(1-) [cytosol] => sphingosine 1-phosphate(1-) [extracellular]
- VMH: sphingosine 1-phosphate(1-) [cytosol] => sphingosine 1-phosphate(1-) [endoplasmic reticulum]

Names: Demand for Sphingosine 1-Phosphate; Sphingosine 1-phosphate exchange; Sphingosine-1-phosphate transport

Source identifiers: BiGG DM_sphs1p_n, BiGG EX_sphs1p_e, BiGG SPHS1Pte, BiGG SPHS1Ptr, Rhea 38667, VMH SPHS1Pte, VMH SPHS1Ptr
MetaNetX MNXR188854
